Chl1: innate immunity interactions
Curated in InnateDB. Organism: Mus musculus.

- Zfp322a interacts with Chl1 (physical association; Chl1 dna). chromatin immunoprecipitation array, embryonic stem cell line, PMID 24552459